A biochemical reaction

Equation:
Trichloroethanol + 2 NADPH + 2 Oxygen + 2 H+ <=> Trichloroacetate + 2 NADP+ + 3 H2O

Compounds:
* H2O (C00001, H2O)
* NADPH (C00005, C21H30N7O17P3)
* NADP+ (C00006, C21H29N7O17P3)
* Oxygen (C00007, O2)
* H+ (C00080, H)
* Trichloroethanol (C07490, C2H3Cl3O)
* Trichloroacetate (C11150, C2HCl3O2)

Substrate-product pairs:
* NADPH / NADP+ (RC00001)
* Trichloroethanol / Trichloroacetate (RC01695)

Pathways:
* Metabolism of xenobiotics by cytochrome P450 (map00980)

Name of this reaction: trichloroethanol,NADPH:oxygen oxidoreductase (RH-hydroxylating or -epoxidizing)
KEGG reaction R07107

Enzymes:
* (EC 1.14.14.-)

Orthologs:
* cytochrome P450 family 2 subfamily E1 (CYP2E1, K07415): human CYP2E1

Comment:
* CYP2E1
